Natural products targeting glycolysis in cancer
Natural products targeting glycolysis in cancer. Yuanyuan Zhao, et al. Front Pharmacol. 2022;13:1036502. PMC9663463, F4

Natural products regulate glycolysis through the AMPK signaling pathway.
